Functional roles, each with the reactions it catalyses.

Iron(III) dicitrate transport system, periplasmic iron-binding protein FecB (TC 3.A.1.14.1)
  H2O [inside] + ATP [inside] + Fe(III)dicitrate [outside] => ADP [inside] + Phosphate [inside] + H+ [inside] + Fe(III)dicitrate [inside] (rxn05189)
  H2O [inside] + ATP [inside] + 2 Citrate [outside] + Fe+3 [outside] <=> ADP [inside] + Phosphate [inside] + H+ [inside] + 2 Citrate [inside] + Fe+3 [inside] (rxn05557)

Name of this SEED subsystem: Vibrioferrin synthesis
Class: Virulence > Iron Scavenging Mechanisms